isoprocarb
Rhopalosiphum padi, Comparative Toxicogenomics Database, MeSH C065256

Isoprocarb results in increased expression of mRNA:
- GSTS1, GSTS2 (PMID 30371799)

Effects on cell and tissue processes:
- [isoprocarb results in increased positive regulation of transferase activity] which results in increased glutathione transferase activity, in Tissues (PMID 30371799)
- isoprocarb results in increased positive regulation of transferase activity, in Tissues (PMID 30371799)
